FCRL5: innate immunity interactions
Curated in InnateDB. Organism: Homo sapiens.

- FCRL5 interacts with Lyn (physical association). anti tag coimmunoprecipitation, B cell, B-cell lymphoma cell, PMID 23509253
- FCRL5 interacts with Ptpn6 (physical association). anti tag coimmunoprecipitation, B cell, B-cell lymphoma cell, PMID 23509253